Propanoate metabolism in Lactococcus lactis
Subsystem of Koduru2022 - Lactococcus lactis subsp. cremoris MG1363 (BioModels MODEL2210190011), a genome-scale metabolic model of Lactococcus lactis. It holds 8 reactions and 6 genes.

1. ATP:acetate phosphotransferase, EC 2.7.2.1
   ATP + Propionate (n-C3:0) <=> ADP + Propanoyl phosphate  (cytosol)
   Genes: COBRAProtein19 [LLMG_RS11480] or COBRAProtein20 [LLMG_RS11485]

2. Phosphate acetyltransferase, EC 2.3.1.8
   Phosphate + Propanoyl-CoA <=> Coenzyme_A + Propanoyl phosphate  (cytosol)
   Genes: COBRAProtein480 [LLMG_RS03945]

3. propanoyl CoA formate C propanoyltransferase, EC 2.3.1, 2.3.1.54
   2_Oxobutanoate + Coenzyme_A <=> Formate + Propanoyl-CoA  (cytosol)
   Genes: COBRAProtein411 [LLMG_RS03285]

4. acetyl-CoA synthase (propionate), EC 6.2.1.17
   ATP + Coenzyme_A + Propionate (n-C3:0) => AMP + Propanoyl-CoA + Diphosphate  (cytosol)
   Genes: COBRAProtein516 [LLMG_RS09175]

5. Methylmalonyl-CoA epimerase, EC 5.1.99.1
   (S)-Methylmalonyl-CoA <=> (R)-Methylmalonyl-CoA  (cytosol)
   Genes: COBRAProtein370 [LLMG_RS02875]

6. 2 oxobutanoyl coa phosphotransacetylation
   2 Methylbutanoyl CoA + Phosphate => 2 methylbutanoyl p + Coenzyme_A  (cytosol)
   Genes: COBRAProtein480 [LLMG_RS03945]

7. isovaleryl coa phosphotransacetylation
   Isovaleryl_CoA + Phosphate => Coenzyme_A + isovaleryl_phosphate  (cytosol)
   Genes: COBRAProtein480 [LLMG_RS03945]

8. isobutyryl phosphotransacetylase
   Isobutyryl_CoA + Phosphate => Coenzyme_A + isobutyryl_phosphate  (cytosol)
   Genes: COBRAProtein480 [LLMG_RS03945]

Genes: COBRAProtein19, COBRAProtein20, COBRAProtein370, COBRAProtein480, COBRAProtein411, COBRAProtein516